S-succinylglutathione hydrolase
Rhea reaction RHEA:16713

Enzyme classification: EC 3.1.2.13, S-succinylglutathione hydrolase
Equation: S-succinylglutathione + H2O = glutathione + succinate + H(+)
Left side:
- S-succinylglutathione [S-(3-carboxylatopropanoyl)glutathionate(2−)]: CHEBI:57556; formula C14H19N3O9S, charge -2; SMILES [NH3+][C@@H](CCC(=O)N[C@@H](CSC(=O)CCC(=O)[O-])C(=O)NCC(=O)[O-])C(=O)[O-]
- H2O [water]: CHEBI:15377; formula H2O, charge 0; SMILES O
Right side:
- glutathione [glutathionate(1−)]: CHEBI:57925; formula C10H16N3O6S, charge -1; SMILES [NH3+][C@@H](CCC(=O)N[C@@H](CS)C(=O)NCC(=O)[O-])C(=O)[O-]
- succinate [succinate(2−)]: CHEBI:30031; formula C4H4O4, charge -2; SMILES O=C([O-])CCC(=O)[O-]
- H(+) [hydron]: CHEBI:15378; formula H, charge 1; SMILES [H+]
Reaction SMILES (left to right): [NH3+][C@@H](CCC(=O)N[C@@H](CSC(=O)CCC(=O)[O-])C(=O)NCC(=O)[O-])C(=O)[O-].[H]O[H]>>[NH3+][C@@H](CCC(=O)N[C@@H](CS)C(=O)NCC(=O)[O-])C(=O)[O-].O=C([O-])CCC(=O)[O-].[H+]
Status: approved, chemically balanced.
Gene Ontology function: GO:0050273 S-succinylglutathione hydrolase activity
Cross-references: MetaCyc S-SUCCINYLGLUTATHIONE-HYDROLASE-RXN; KEGG R00499

Literature: PMID:4200890, PMID:457667
